Pathway figure: Scheme summarizing the differential effect of PARP-1 inhibition versus silencing on SSB repair via the BER pathway
Paper: PARP inhibition versus PARP-1 silencing: different outcomes in terms of single-strand break repair and radiation susceptibility. Camille Godon, et al. Nucleic Acids Res. 2008 Aug;36(13):4454-4464. PMC2490739, Figure 8
Candidate Homo sapiens genes, from OCR of the figure and alias matching: SSB, SPR, PCNA

Caption: Scheme summarizing the differential effect of PARP-1 inhibition versus silencing on SSB repair via the BER pathway. The experimental evidence would suggest that SSB rejoining proceeds via the LPR sub-pathway when the SPR is deficient because of lack of PARP-1. In contrast, inhibition of poly(ADP-ribosyl)ation in PARP-1 proficient cells was found to result in the accumulation of PARP-1 and PCNA in the vicinity of DNA damaged sites, with a 10-fold reduction of the bulk rate of SSBR. This does not impact on radiosensitivity in the G1 phase of the cell cycle, probably because cells have enough time to perform SSB repair. However, under such conditions in S phase collision of unrepaired SSBs with replication forks results in a large increase of radiosensitivity due to the formation of a large number of DSBs.
